Organism: Bordetella parapertussis (strain 12822 / ATCC BAA-587 / NCTC 13253)

Member: Bifunctional protein FolD 1, gene folD1 (BPP1459), UniProt Q7WAC0, EC 1.5.1.5, 3.5.4.9
  (6R)-5,10-methylene-5,6,7,8-tetrahydrofolate + NADP(+) = (6R)-5,10-methenyltetrahydrofolate + NADPH [RHEA:22812]
  (6R)-5,10-methenyltetrahydrofolate + H2O = (6R)-10-formyltetrahydrofolate + H(+) [RHEA:23700]
  Evidence for the pathway: by sequence model
Member: Bifunctional protein FolD 2, gene folD2 (BPP3509), UniProt Q7W4Z7, EC 1.5.1.5, 3.5.4.9
  (6R)-5,10-methylene-5,6,7,8-tetrahydrofolate + NADP(+) = (6R)-5,10-methenyltetrahydrofolate + NADPH [RHEA:22812]
  (6R)-5,10-methenyltetrahydrofolate + H2O = (6R)-10-formyltetrahydrofolate + H(+) [RHEA:23700]
  Evidence for the pathway: by sequence model
Member: Serine hydroxymethyltransferase 1, gene glyA1 (BPP0701), UniProt Q7W1I6, EC 2.1.2.1
  (6R)-5,10-methylene-5,6,7,8-tetrahydrofolate + glycine + H2O = (6S)-5,6,7,8-tetrahydrofolate + L-serine [RHEA:15481]
  Cofactors: pyridoxal 5'-phosphate
  Location: Cytoplasm
  Evidence for the pathway: by sequence model
Member: Serine hydroxymethyltransferase 2, gene glyA2 (BPP3875), UniProt Q7W400, EC 2.1.2.1
  (6R)-5,10-methylene-5,6,7,8-tetrahydrofolate + glycine + H2O = (6S)-5,6,7,8-tetrahydrofolate + L-serine [RHEA:15481]
  Cofactors: pyridoxal 5'-phosphate
  Location: Cytoplasm
  Function: Catalyzes the reversible interconversion of serine and glycine with tetrahydrofolate (THF) serving as the one-carbon carrier. This reaction serves as the major source of one-carbon groups required for the biosynthesis of purines, thymidylate, methionine, and other important biomolecules. Also exhibits THF-independent aldolase activity toward beta-hydroxyamino acids, producing glycine and aldehydes, via a retro-aldol mechanism.
  Evidence for the pathway: by sequence model

Pathway: tetrahydrofolate interconversion (one-carbon metabolism) in Bordetella parapertussis (strain 12822 / ATCC BAA-587 / NCTC 13253).
